Text mining of the figure suggests these Homo sapiens genes: CUL3, RBX1, KEAP1

Caption: Regulatory models of the Nrf2-ARE pathway induced by arsenic. Under basal condition, Nrf2 is associated with Keap1 and degraded by proteasomes. Under arsenic-exposed condition, Nrf2 is activated via the canonical and noncanonical mechanisms. Arsenic binds to the Ring finger domain of RING-box 1 (Rbx1), which leads to the suppression of Cul3-Rbx1 E3 ubiquitin ligase activity, thereby activating the Nrf2-induced antioxidant signaling pathway via the canonical mechanism. Arsenic induces Nrf2 activation via the noncanonical mechanism by p62 accumulation due to dysregulated autophagy flux. p62 is a downstream gene of Nrf2, forming a positive feedback loop with Nrf2.
Paper: The Role of Reactive Oxygen Species in Arsenic Toxicity. Yuxin Hu, et al. Biomolecules. 2020 Feb;10(2):240. PMC7072296, F2
Pathway figure: Regulatory models of the Nrf2-ARE pathway induced by arsenic
